Pyruvate Metabolism in Escherichia coli SE15
Subsystem of iECSF_1327, a genome-scale metabolic model of Escherichia coli SE15. It holds 11 reactions and 28 genes.

1. Acetate kinase (ACKr), EC 2.7.2.15, 2.7.2.1
   Acetate + ATP <=> Acetyl phosphate + ADP  (cytosol)
   Genes: ECSF_2955 or ECSF_2173 or ECSF_1707
   Rhea 11354, 11355; KEGG R00315; MetaNetX MNXR95269

2. Phosphotransacetylase (PTAr), EC 2.3.1.8
   Acetyl-CoA + Phosphate <=> Acetyl phosphate + CoA  (cytosol)
   Genes: ECSF_2174 or ECSF_2310
   Rhea 19521, 19523; KEGG R00230; MetaNetX MNXR103319

3. Acetyl-CoA synthetase (ACS), EC 6.2.1.1
   Acetate + ATP + CoA => Acetyl-CoA + AMP + Diphosphate  (cytosol)
   Genes: ECSF_3942
   Rhea 23179, 23178; KEGG R00235; MetaNetX MNXR95413

4. Acetaldehyde dehydrogenase (acetylating) (ACALD), EC 1.2.1.10
   Acetaldehyde + CoA + NAD+ <=> Acetyl-CoA + H+ + NADH  (cytosol)
   Genes: ECSF_0322 or ECSF_1221
   Rhea 23290, 23291; KEGG R00228; MetaNetX MNXR95210

5. Pyruvate synthase (POR5)
   CoA + 2 Flavodoxin semi oxidized + Pyruvate <=> Acetyl-CoA + CO2 + 2 Flavodoxin reduced + H+  (cytosol)
   Genes: (ECSF_0622 and ECSF_1330) or (ECSF_2690 and ECSF_1330)
   MetaNetX MNXR103064

6. Alcohol dehydrogenase (ethanol) (ALCD2x), EC 1.1.1.71, 1.1.1.1
   Ethanol + NAD+ <=> Acetaldehyde + H+ + NADH  (cytosol)
   Genes: ECSF_1393 or ECSF_1221 or ECSF_0327
   Rhea 25292, 25290; KEGG R00754; MetaNetX MNXR95725

7. D-lactate dehydrogenase (LDH_D), EC 1.1.1.28
   D-Lactate + NAD+ <=> H+ + NADH + Pyruvate  (cytosol)
   Genes: ECSF_2016 or ECSF_1333
   Rhea 16370, 16371; KEGG R00704; MetaNetX MNXR101037

8. Pyruvate formate lyase (PFL), EC 2.3.1.54
   CoA + Pyruvate => Acetyl-CoA + Formate  (cytosol)
   Genes: (ECSF_0823 and ECSF_2954) or (ECSF_3812 and ECSF_3813) or ((ECSF_0823 and ECSF_2954) and ECSF_2418)
   Rhea 11847, 11845; KEGG R00212; MetaNetX MNXR102514

9. Formate-hydrogen lyase (FHL)
   Formate + H+ => CO2 + Hydrogen  (cytosol)
   Genes: ECSF_3958 and (ECSF_2512 and ECSF_2513 and ECSF_2514 and ECSF_2515 and ECSF_2516 and ECSF_2517)
   Rhea 27611, 27610; MetaNetX MNXR99594 Closed in the default model.

10. Pyruvate flavodoxin oxidoreductase (PFOR), EC 1.2.7.-, 1.2.7.1
   CoA + Flavodoxin (oxidized) - obsolete + H+ + Pyruvate => Acetyl-CoA + CO2 + Flavodoxin (reduced) - obsolete  (cytosol)
   Genes: (ECSF_0622 and ECSF_1330) or (ECSF_2690 and ECSF_1330)
   KEGG R10866; MetaNetX MNXR102515

11. Oxaloacetate decarboxylase (OAADC), EC 4.1.1.3, 1.1.1.38, 1.1.1.40
   H+ + Oxaloacetate => CO2 + Pyruvate  (cytosol)
   Genes: ECSF_1708
   Rhea 15641, 15642; KEGG R00217; MetaNetX MNXR102097

Genes: ECSF_0322, ECSF_1221, ECSF_2955, ECSF_2173, ECSF_1707, ECSF_3942, ECSF_1393, ECSF_0327, ECSF_3958, ECSF_2512, ECSF_2513, ECSF_2514, ECSF_2515, ECSF_2516, ECSF_2517, ECSF_2016, ECSF_1333, ECSF_0823, ECSF_2954, ECSF_3812, ECSF_3813, ECSF_2418, ECSF_1708, ECSF_0622, ECSF_1330, ECSF_2690, ECSF_2174, ECSF_2310